A human gene variant entry

[Variations]
* mutations; OmimVar: 600456

[Networks]
* Calcium signaling (nt06528)

[Diseases]
* Early infantile epileptic encephalopathy (H00606)

This variant is NTRK2 mutation.
KEGG variant 4915v1, Homo sapiens
Type: Loss of function
Gene: NTRK2  BDNF/NT-3 growth factors receptor isoform c precursor

[References]
* Hamdan FF et al. High Rate of Recurrent De Novo Mutations in Developmental and Epileptic Encephalopathies. Am J Hum Genet 101:664-685 (2017) doi:10.1016/j.ajhg.2017.09.008
